Subunit: TGFB2
Organism: Homo sapiens

Complexes listed under this subunit:
- TGF-beta-2 complex: TGFB2 x2 [ComplexPortal, PDB; PMID 25209176, 1641027, 14755292, 1333888, 20207738, 18358889, 22943793, 1631557, 18243111; PDB:4kxz, PDB:7rco, PDB:1tfg, PDB:8fxs, PDB:2tgi, PDB:6xm2, PDB:6i9j]